Variant: MYL11 mutation
KEGG variant 29895v1, Homo sapiens
Type: Loss of function
Gene: MYL11  myosin regulatory light chain 11

## Variations
  mutations; OmimVar: 617378

## Networks
  Cytoskeleton in muscle cells (nt06539)

## Diseases
  Distal arthrogryposis (H00811)

## References
  Chong JX et al. Mutations in MYLPF Cause a Novel Segmental Amyoplasia that Manifests as Distal Arthrogryposis. Am J Hum Genet 107:293-310 (2020) doi:10.1016/j.ajhg.2020.06.014
